AGER (advanced glycosylation end-product specific receptor)
Homo sapiens, PhosphoSitePlus regulatory sites

Protein type: Cell cycle regulation; Membrane protein, integral; Motility/polarity/chemotaxis; Receptor, misc.
UniProt: Q15109

Modified sites with a known effect (2):
- K374 ubiquitylation: QRRGEERkAPENQEE | function: protein degradation; phosphorylation | note: degradation by RAGE phosphorylation by PKCZ and FBXO10-directed ubiquitination | PMID 28515150
- S391 phosphorylation: ERAELNQsEEPEAGE | function: molecular association, regulation; protein conformation; phosphorylation | process: DNA repair, induced; apoptosis, induced; signaling pathway regulation | protein binding: IRAK4 (induced); TIRAP (induced); MYD88 (induced) | PMID 21829704; 25002577; 28977635
